IMA3 (SGD:S000001434)
GO-CAM causal activity model. Organism: Saccharomyces cerevisiae S288C.

Annotated activities:
- IMA3 acts in disaccharide catabolic process [PMID 20471265]
- IMA3 has oligo-1,6-glucosidase activity [PMID 20471265]
- IMA3 has sucrose alpha-glucosidase activity [PMID 24649402]
Other statements:
- IMA3 (located in cytoplasm) [PMID 14562095]